Acetylcholine
Mesocricetus auratus, Comparative Toxicogenomics Database, MeSH D000109

Interactions in context:
- BCHE protein results in increased hydrolysis of Acetylcholine (PMID 4631366)
